1,4-beta-D-oligo-D-glucan:phosphate alpha-D-glucosyltransferase
KEGG reaction R06022

[Equation]
1,4-beta-D-Glucan(n) + Orthophosphate <=> 1,4-beta-D-Glucan(n-1) + D-Glucose 1-phosphate

[Compounds]
Orthophosphate (C00009, H3PO4)
D-Glucose 1-phosphate (C00103, C6H13O9P)

[Enzymes]
cellodextrin phosphorylase (EC 2.4.1.49)

[Comment]
Same as: R02888
